Pathway figure: Mechanisms of Tolerance Induction in Allergic Disease: Integrating Current and Emerging Concepts
Paper: Mechanisms of Tolerance Induction in Allergic Disease: Integrating Current and Emerging Concepts. Julia Wisniewski, et al. Clin Exp Allergy. ;43(2):164-176. PMC4547464, Figure 2
Possible Homo sapiens genes, matched automatically to the figure's text: TGFB2, TGFB1, ENPP3, IL10, TGFB3

Caption: Multiple pathways operate to suppress Th2-driven allergic inflammation in allergen tolerance. The relative contribution of induced Treg cells and Th3 cells remains unresolved. Colored lines denote afferent and efferent arms of the same pathway. Circles denote inhibitory pathways. See text for details.
